Reaction: NAD+ + H2O + N6-Acetyl-L-lysyl peptide <-> Nicotinamide + O-Acetyl-ADP-ribose + L-lysyl peptide (SABIO-RK)

Homo sapiens: protein acetyllysine N-acetyltransferase (EC 2.3.1.286), SIRT3 (Q9NTG7). Source: Crystal structures of human SIRT3 displaying substrate-induced conformational changes (PMID 19535340).
  - H2O + NAD+ + N6-Acetyl-L-lysyl peptide => L-lysyl peptide + Nicotinamide + O-Acetyl-ADP-ribose; recombinant; 25 °C; Km(N6-Acetyl-L-lysyl peptide) 3.3e-05 M, Km(NAD+) 0.0006 M, concentration(NAD+) 0 to 0.00012 M, concentration(N6-Acetyl-L-lysyl peptide) 0 to 5e-05 M, concentration(unknown compound) 1e-08 M
  - N6-Acetyl-L-lysyl peptide + H2O + NAD+ => Nicotinamide + L-lysyl peptide + O-Acetyl-ADP-ribose; recombinant; 25 °C; Km(NAD+) 0.000598 M, concentration(unknown compound) 1e-08 M, concentration(NAD+) 0 to 0.00012 M, Km(N6-Acetyl-L-lysyl peptide) 2.87e-05 M, concentration(N6-Acetyl-L-lysyl peptide) 0 to 5e-05 M